Left side:
- 2-sulfanyl-N(6)-L-threonylcarbamoyladenosine(37) in tRNA: GENERIC:11093; reactive part 2-thio-N(6)-L-threonylcarbamoyladenine residue (CHEBI:74419)
- S-adenosyl-L-methionine [S-adenosyl-L-methionine zwitterion]: CHEBI:59789; formula C15H23N6O5S, charge 1; SMILES C[S+](CC[C@H]([NH3+])C(=O)[O-])C[C@H]1O[C@@H](n2cnc3c(N)ncnc32)[C@H](O)[C@@H]1O
Right side:
- 2-methylsulfanyl-N(6)-L-threonylcarbamoyladenosine(37) in tRNA: GENERIC:11092; reactive part 2-methylthio-N(6)-L-threonylcarbamoyladenine residue (CHEBI:74420)
- S-adenosyl-L-homocysteine [S-adenosyl-L-homocysteine zwitterion]: CHEBI:57856; formula C14H20N6O5S, charge 0; SMILES Nc1ncnc2c1ncn2[C@@H]1O[C@H](CSCC[C@H]([NH3+])C(=O)[O-])[C@@H](O)[C@H]1O
- H(+) [hydron]: CHEBI:15378; formula H, charge 1; SMILES [H+]
Reaction SMILES (left to right): *O[C@H]1[C@@H](O)[C@H](N2C=NC3=C2N=C(S)N=C3NC(=O)N[C@H](C(=O)[O-])[C@@H](C)O)O[C@@H]1COP(*)(=O)[O-].C[S+](CC[C@H]([NH3+])C(=O)[O-])C[C@H]1O[C@@H](N2C=NC3=C2N=CN=C3N)[C@H](O)[C@@H]1O>>*O[C@H]1[C@@H](O)[C@H](N2C=NC3=C2N=C(SC)N=C3NC(=O)N[C@H](C(=O)[O-])[C@@H](C)O)O[C@@H]1COP(*)(=O)[O-].NC1=NC=NC2=C1N=CN2[C@@H]1O[C@H](CSCC[C@H]([NH3+])C(=O)[O-])[C@@H](O)[C@H]1O.[H+]
Status: approved, chemically balanced.

Literature: PMID:20584901, PMID:23072323

These participants make up RHEA:37079: 2-sulfanyl-N(6)-L-threonylcarbamoyladenosine(37) in tRNA + S-adenosyl-L-methionine = 2-methylsulfanyl-N(6)-L-threonylcarbamoyladenosine(37) in tRNA + S-adenosyl-L-homocysteine + H(+)
Cross-references: KEGG R10647
Comment: RHEA:37079 part of RHEA:37075
